EC 7.5.2.6: ABC-type lipid A-core oligosaccharide transporter (BRENDA) (part 3 of 3)

Protein in Sinorhizobium meliloti: gene msbA2 containing asparagine at position 33 [Beck 2008]
Natural substrates and products in Sinorhizobium meliloti: the MsbA2 protein in the inner membrane is essential to ensure the symbiotic interaction with the host plant alfalfa. Sinorhizobium meliloti invades plant cells via plant-derived structures known as infection threads. However, MsbA2 is not essential for the membrane transport of either lipopolysaccharide or phospholipids in the organism, but in the absence of MsbA2 the polysaccharide content of Sinorhizobium meliloti is altered [Beck 2008]
Cofactors in Sinorhizobium meliloti: ATP [Beck 2008]
Variants in Sinorhizobium meliloti: disruption of the msbA2 gene with pJH104 creates a transcriptional fusion to the uidA gene, encoding GUS. The m1021 msbA2::pJH104t insertion mutant induces a plant defence response in alfalfa, and shows altered polysaccharide content but does not affect the transport of phosphate-containing lipids, phenotype, overview [Beck 2008]
Names used in Sinorhizobium meliloti: MsbA2 [Beck 2008]

Protein in Aspergillus nidulans: studied in [Brown 2014]
Natural substrates and products in Aspergillus nidulans: ATP + H2O + lipopolysaccharide/in -> ADP + phosphate + lipopolysaccharide/out [Brown 2014]
Function in Aspergillus nidulans: physiological function (the enzyme regulates starvation responses, adhesion and affects cellulase secretion in response to environmental cues. The enzyme modulates both the cell wall integrity and filamentous growth MAPK pathways influencing adhesion, biofilm formation and secretion and contributes to filamentous growth and stress resistance when exposed to nutrient-poor conditions) [Brown 2014]
Names used in Aspergillus nidulans: MsbA [Brown 2014]

Protein in Aspergillus nidulans TN02A3: studied in [Brown 2014]
Natural substrates and products in Aspergillus nidulans TN02A3: ATP + H2O + lipopolysaccharide/in -> ADP + phosphate + lipopolysaccharide/out [Brown 2014]

Protein in Escherichia coli K12: msbA (P60752) [Schultz 2011b, Doerrler 2002]
Natural substrates and products in Escherichia coli K12: ATP + H2O + lipid A-core oligosaccharide[side 1] -> ADP + phosphate + lipid A-core oligosaccharide[side 2] [Schultz 2011b, Doerrler 2002]

Protein in Escherichia coli W3110: msbA (P60752) [Zhou 1998]
Natural substrates and products in Escherichia coli W3110: ATP + H2O + lipid A-core oligosaccharide[side 1] -> ADP + phosphate + lipid A-core oligosaccharide[side 2] [Zhou 1998]

Protein in Pseudomonas aeruginosa 1C / Pseudomonas aeruginosa ATCC 15692 / Pseudomonas aeruginosa CIP 104116 / Pseudomonas aeruginosa DSM 22644 / Pseudomonas aeruginosa JCM 14847 / Pseudomonas aeruginosa LMG 12228 / Pseudomonas aeruginosa PRS 101: msbA (Q9HUG8) [Ghanei 2007b]
Natural substrates and products in Pseudomonas aeruginosa 1C / Pseudomonas aeruginosa ATCC 15692 / Pseudomonas aeruginosa CIP 104116 / Pseudomonas aeruginosa DSM 22644 / Pseudomonas aeruginosa JCM 14847 / Pseudomonas aeruginosa LMG 12228 / Pseudomonas aeruginosa PRS 101: ATP + H2O + lipid A-core oligosaccharide[side 1] -> ADP + phosphate + lipid A-core oligosaccharide[side 2] [Ghanei 2007b]

Protein in Lactococcus lactis subsp. lactis NZ9000: A0A2N5WD20 [Singh 2016]
Natural substrates and products in Lactococcus lactis subsp. lactis NZ9000: ATP + H2O + lipid A-core oligosaccharide[side 1] -> ADP + phosphate + lipid A-core oligosaccharide[side 2] [Singh 2016]

References:
[Beck 2008] Beck, S.; Marlow, V.L.; Woodall, K.; Doerrler, W.T.; James, E.K.; Ferguson, G.P. The Sinorhizobium meliloti MsbA2 protein is essential for the legume symbiosis (2008), Microbiology, 154, 1258-1270.
[Brown 2014] Brown, N.; dos Reis, T.; Goinski, A.; Savoldi, M.; Menino, J.; Almeida, M.; Rodrigues, F.; Goldman, G. The Aspergillus nidulans signalling mucin MsbA regulates starvation responses, adhesion and affects cellulase secretion in response to environmental cues (2014), Mol. Microbiol., 94, 1103-1120.
[Schultz 2011b] Schultz, K.; Merten, J.; Klug, C. Effects of the L511P and D512G mutations on the Escherichia coli ABC transporter MsbA (2011), Biochemistry, 50, 2594-2602 .
[Zhou 1998] Zhou, Z.; White, K.; Polissi, A.; Georgopoulos, C.; Raetz, C. Function of Escherichia coli MsbA, an essential ABC family transporter, in lipid A and phospholipid biosynthesis (1998), J. Biol. Chem., 273, 12466-12475 .
[Doerrler 2002] Doerrler, W.T.; Raetz, C.R. ATPase activity of the MsbA lipid flippase of Escherichia coli (2002), J. Biol. Chem., 277, 36697-36705 .
[Ghanei 2007b] Ghanei, H.; Abeyrathne, P.; Lam, J. Biochemical characterization of MsbA from Pseudomonas aeruginosa (2007), J. Biol. Chem., 282, 26939-26947 .
[Singh 2016] Singh, H.; Velamakanni, S.; Deery, M.; Howard, J.; Wei, S.; Van Veen, H. ATP-dependent substrate transport by the ABC transporter MsbA is proton-coupled (2016), Nat. Commun., 7, 12387 .